A drug

Properties:
* Formula: C25H34O4
* Exact mass: 398.2457
* Mol weight: 398.53

Efficacy:
* Contraceptive, Progesterone receptor agonist

Targets:
* NR3C3 (PGR)

Pathways of the targets:
* Oocyte meiosis (hsa04114)
* Progesterone-mediated oocyte maturation (hsa04914)

Interactions:
* Drug interaction

Class:
* Hormonal agent
* DG02004  Progesterone
* DG01666  Progesterone receptor agonist

The drug described above: Methynodiol diacetate (USAN)
KEGG drug D05003

Classification:
* Drug groups > Hormonal agent > DG02004  Progesterone
* Drug groups > Hormonal agent > DG01666  Progesterone receptor agonist
* Target-based classification of drugs > Nuclear receptors > Estrogen like receptors > 3-Ketosteroid receptor > NR3C3 (PGR)

Comment:
* Progestin

Cross-references:
* CAS: 23163-51-1
* PubChem: 47206731
* LigandBox: D05003
* J-GLOBAL: J11.460J
